Increased sphingolipid-1-phosphate
Key event 2033, AOP-Wiki

Level of organisation: Cellular
Upstream events: Inhibition of Ceramide Synthase
Downstream events: Histone deacetylase inhibition

Part of:
- Ceramide synthase inhibition leading to neural tube defects (AOP 449, as key event)